linamarin biosynthesis (MetaCyc pathway; reactions matched in BKMS-react)

- linamarin synthase (EC 2.4.1.63): UDP-glucose + 2-hydroxy-2-methylpropanenitrile = UDP + linamarin
   note: UGT85K2/K3/K4/K5; natural substrates
   ids: KEGG R03625; MetaCyc LINAMARIN-SYNTHASE-RXN; BRENDA BR44240
-  (EC SPONTANEOUS): L-valine + dioxygen + reduced [NADPH-hemoprotein reductase] = N-hydroxy-L-valine + oxidized [NADPH-hemoprotein reductase] + H2O + H+
   note: A heme-thiolate protein (P-450). This enzyme catalyses two successive N-hydroxylations of L-valine, the first committed steps in the biosynthesis of the cyanogenic glucoside linamarin in Manihot esculenta (cassava). The product of the two hydroxylations, N,N-dihydroxy-L-valine, is extremely labile and dehydrates spontaneously. The dehydrated product is then subject to a decarboxylation that produces the oxime. It is still not known whether the decarboxylation is spontaneous or catalysed by the enzyme. The product, (E)-2-methylpropanal-oxime, undergoes a spontaneous isomerization to the (Z) form. The enzyme can also accept L-isoleucine as substrate, with a lower activity. It is different from |FRAME: 1.14.13.117-RXN "EC 1.14.13.117"| (isoleucine N-monooxygenase), which prefers L-isoleucine.; natural substrates, generic, protein
   ids: MetaCyc RXN-5063
-  (EC SPONTANEOUS): N-hydroxy-L-valine + dioxygen + reduced [NADPH-hemoprotein reductase] = N,N-dihydroxy-L-valine + oxidized [NADPH-hemoprotein reductase] + H2O
   note: A heme-thiolate protein (P-450). This enzyme catalyses two successive N-hydroxylations of L-valine, the first committed steps in the biosynthesis of the cyanogenic glucoside linamarin in Manihot esculenta (cassava). The product of the two hydroxylations, N,N-dihydroxy-L-valine, is extremely labile and dehydrates spontaneously. The dehydrated product is then subject to a decarboxylation that produces the oxime. It is still not known whether the decarboxylation is spontaneous or catalysed by the enzyme. The product, (E)-2-methylpropanal-oxime, undergoes a spontaneous isomerization to the (Z) form. The enzyme can also accept L-isoleucine as substrate, with a lower activity. It is different from |FRAME: 1.14.13.117-RXN "EC 1.14.13.117"| (isoleucine N-monooxygenase), which prefers L-isoleucine.; natural substrates, generic, protein
   ids: MetaCyc RXN-5064
- no enzyme assigned: 2-methylpropanenitrile + dioxygen + reduced [NADPH-hemoprotein reductase] = 2-hydroxy-2-methylpropanenitrile + oxidized [NADPH-hemoprotein reductase] + H2O
   note: natural substrates, generic, protein
   ids: MetaCyc RXN-5082
- no enzyme assigned; valine N-monooxygenase (EC 1.14.14.38); isoleucine N-monooxygenase (EC 1.14.14.39): N,N-dihydroxy-L-valine = (E)-2-methylpropanal oxime + CO2 + H2O
   note: natural substrates
   ids: MetaCyc RXN-5065; BRENDA BR49383
- (E)-2-methylbutanal oxime monooxygenase (EC 1.14.14.41);  (EC SPONTANEOUS): (E)-2-methylpropanal oxime = (Z)-2-methylpropanal oxime
   note: natural substrates
   ids: MetaCyc RXN-5066; BRENDA BR51944
- no enzyme assigned; (E)-2-methylbutanal oxime monooxygenase (EC 1.14.14.41): (Z)-2-methylpropanal oxime = 2-methylpropanenitrile + H2O
   note: natural substrates
   ids: MetaCyc RXN-5081; BRENDA BR51945
Gene names in square brackets are Swiss-Prot proteins with that EC number.